Reaction: D-Glyceraldehyde 3-phosphate + Phosphate + NADP+ <-> Glycerate 1,3-bisphosphate + H+ + NADPH (SABIO-RK)

Pisum sativum: glyceraldehyde-3-phosphate dehydrogenase (NADP+) (EC 1.2.1.9), GAPN (P81406). Source: D-glyceraldehyde 3-phosphate dehydrogenases of higher plants (PMID 4387009).
  - H+ + Glycerate 1,3-bisphosphate + NADPH => D-Glyceraldehyde 3-phosphate + NADP+ + Phosphate; tissue shoot; rate law Michaelis-Menten; pH 8.5, 25 °C; Km(Glycerate 1,3-bisphosphate) 1.14e-06 M, concentration(NADPH) 0.0002 M, concentration(Glycerate 1,3-bisphosphate) 0.0001 to 0.00213 M
  - H+ + Glycerate 1,3-bisphosphate + NADPH => NADP+ + D-Glyceraldehyde 3-phosphate + Phosphate; tissue shoot; rate law Michaelis-Menten; pH 8.5, 25 °C; Km(NADPH) 4e-06 M, concentration(NADPH) 0.00023 to 0.00233 M, concentration(Glycerate 1,3-bisphosphate) 6e-05 M
Spinacia oleracea: glyceraldehyde-3-phosphate dehydrogenase (NADP+) (phosphorylating) (EC 1.2.1.13), GAPA (P19866). Source: Coenzyme site-directed mutants of photosynthetic A4-GAPDH show selectively reduced NADPH-dependent catalysis, similar to regulatory AB-GAPDH inhibited by oxidized thioredoxin (PMID 15236965).
  - H+ + Glycerate 1,3-bisphosphate + NADPH => D-Glyceraldehyde 3-phosphate + Phosphate + NADP+; rate law Ping Pong Bi Bi; recombinant; 25 °C; Km(Glycerate 1,3-bisphosphate) 1.5e-05 ± 5e-06 M, Km(NADPH) 2.9e-05 ± 8e-06 M, kcat/Km(NADPH) 1.8e+06 ± 2e+05 M^-1 s^-1, concentration(Glycerate 1,3-bisphosphate) 5e-05 to 0.004 M, concentration(NADPH) 5e-06 to 0.00025 M, kcat 61 ± 4 s^-1
  - H+ + Glycerate 1,3-bisphosphate + NADPH => NADP+ + D-Glyceraldehyde 3-phosphate + Phosphate
  - Glycerate 1,3-bisphosphate + H+ + NADPH => NADP+ + D-Glyceraldehyde 3-phosphate + Phosphate
  - NADPH + Glycerate 1,3-bisphosphate + H+ => NADP+ + Phosphate + D-Glyceraldehyde 3-phosphate
Spinacia oleracea: glyceraldehyde-3-phosphate dehydrogenase (NADP+) (phosphorylating) (EC 1.2.1.13), GAPA (P19866), GAPB (P12860), GAPB (P12860). Source: Coenzyme site-directed mutants of photosynthetic A4-GAPDH show selectively reduced NADPH-dependent catalysis, similar to regulatory AB-GAPDH inhibited by oxidized thioredoxin (PMID 15236965).
  - Glycerate 1,3-bisphosphate + H+ + NADPH => NADP+ + Phosphate + D-Glyceraldehyde 3-phosphate; rate law Ping Pong Bi Bi; 25 °C; Km(Glycerate 1,3-bisphosphate) 2.4e-05 ± 1e-06 M, concentration(NADPH) 5e-06 to 0.00025 M, kcat/Km(NADPH) 5.5e+05 ± 2e+05 M^-1 s^-1, Km(NADPH) 5e-05 ± 1.2e-05 M, concentration(Glycerate 1,3-bisphosphate) 5e-05 to 0.004 M, kcat 27 ± 10 s^-1
Spinacia oleracea: glyceraldehyde-3-phosphate dehydrogenase (NADP+) (phosphorylating) (EC 1.2.1.13), GAPA (P19866), GAPB (P12860), GAPA (P19866). Source: Coenzyme site-directed mutants of photosynthetic A4-GAPDH show selectively reduced NADPH-dependent catalysis, similar to regulatory AB-GAPDH inhibited by oxidized thioredoxin (PMID 15236965).
  - H+ + Glycerate 1,3-bisphosphate + NADPH => Phosphate + D-Glyceraldehyde 3-phosphate + NADP+; rate law Ping Pong Bi Bi; 25 °C; Km(NADPH) 5e-05 ± 1.7e-05 M, kcat/Km(NADPH) 1.2e+06 ± 4e+05 M^-1 s^-1, concentration(NADPH) 5e-06 to 0.00025 M, concentration(Glycerate 1,3-bisphosphate) 5e-05 to 0.004 M, Km(Glycerate 1,3-bisphosphate) 2e-05 ± 1.1e-05 M, kcat 59 ± 19 s^-1
Synechocystis sp.: glyceraldehyde-3-phosphate dehydrogenase (NAD(P)+) (phosphorylating) (EC 1.2.1.59).
  - NADP+ + Phosphate + D-Glyceraldehyde 3-phosphate => NADPH + Glycerate 1,3-bisphosphate + H+; recombinant; pH 8.2, 30 °C; concentration(D-Glyceraldehyde 3-phosphate) 0.001 M, Km(NADP+) 3e-05 ± 5e-06 M, Vmax 1.167e-07 ± 1.667e-08 mol/s
  - Phosphate + NADP+ + D-Glyceraldehyde 3-phosphate => Glycerate 1,3-bisphosphate + H+ + NADPH; pH 8.2, 30 °C; Km(D-Glyceraldehyde 3-phosphate) 0.00027 ± 3e-05 M, Vmax 2.833e-07 ± 3.333e-08 mol/s, concentration(D-Glyceraldehyde 3-phosphate) 0 to 0.001 M
  - NADP+ + Phosphate + D-Glyceraldehyde 3-phosphate => Glycerate 1,3-bisphosphate + H+ + NADPH; recombinant; pH 8.2, 30 °C; Vmax 2.833e-07 ± 3.333e-08 mol/s, Km(D-Glyceraldehyde 3-phosphate) 0.00027 ± 3e-05 M, concentration(D-Glyceraldehyde 3-phosphate) 0 to 0.001 M
  - H+ + Glycerate 1,3-bisphosphate + NADPH => NADP+ + Phosphate + D-Glyceraldehyde 3-phosphate; pH 8.2, 30 °C; Vmax 3.667e-08 ± 5e-09 mol/s, Km(NADPH) 1e-05 ± 1e-06 M
Synechocystis sp.: glyceraldehyde-3-phosphate dehydrogenase (NAD(P)+) (phosphorylating) (EC 1.2.1.59), gap2 (P80505). Source: Functional complementation of an Escherichia coli gap mutant supports an amphibolic role for NAD(P)-dependent glyceraldehyde-3-phosphate dehydrogenase of Synechocystis sp. strain PCC 6803 (PMID 9226260).
  - D-Glyceraldehyde 3-phosphate + NADP+ + Phosphate => NADPH + H+ + Glycerate 1,3-bisphosphate; pH 8.2, 30 °C; Vmax 1.167e-07 ± 1.667e-08 mol/s, Km(NADP+) 3e-05 ± 5e-06 M, concentration(D-Glyceraldehyde 3-phosphate) 0.001 M